Reaction: O2 + Syringaldazine <-> 2 H2O + Oxidized syringaldazine (SABIO-RK) (part 2 of 2)

Geobacillus thermopakistaniensis: laccase (EC 1.10.3.2). Source: Identification of a novel copper-activated and halide-tolerant laccase in Geobacillus thermopakistaniensis (PMID 28314922).
  - O2 + Syringaldazine => H2O + Oxidized syringaldazine; cofactor Cu2+; rate law Michaelis-Menten; recombinant; pH 7, 60 °C; Vmax 0.0001233 mol s^-1 g^-1, Km(Syringaldazine) 6.8e-06 M, kcat/Km(Syringaldazine) 1.179e+06 M^-1 s^-1, concentration(Syringaldazine) 0 to 5e-05 M, concentration(unknown compound) 0.01 to 0.02 mg/ml, kcat 8.017 s^-1
  - O2 + Syringaldazine => H2O + Oxidized syringaldazine; inhibited by Sodium fluoride; cofactor Cu2+
Halobacterium volcanii: laccase (EC 1.10.3.2), lccA (D4GPK6). Source: LccA, an archaeal laccase secreted as a highly stable glycoprotein into the extracellular medium by Haloferax volcanii (PMID 19966030).
  - Syringaldazine + O2 => H2O + Oxidized syringaldazine; cofactor Cu2+; rate law Michaelis-Menten; recombinant; pH 8.4, 45 °C; Km(Syringaldazine) 6.7e-05 M, kcat 19.4 s^-1, concentration(unknown compound) 0.00061 mg/ml, concentration(Syringaldazine) 5e-06 to 0.00016 M, kcat/Km(Syringaldazine) 3e+05 M^-1 s^-1
  - O2 + Syringaldazine => H2O + Oxidized syringaldazine; cofactor Cu2+; rate law Michaelis-Menten; recombinant; pH 8.4, 45 °C; concentration(unknown compound) 0.00061 mg/ml, kcat 21.7 s^-1, Km(Syringaldazine) 3.5e-05 M, kcat/Km(Syringaldazine) 6.2e+05 M^-1 s^-1, concentration(Syringaldazine) 5e-06 to 0.00016 M
Klebsiella pneumoniae: laccase (EC 1.10.3.2), L0N455.
  - O2 + Syringaldazine => H2O + Oxidized syringaldazine; cofactor Cu2+; rate law Michaelis-Menten; recombinant; pH 6.5, 37 °C; Km(Syringaldazine) 0.00025 M, kcat/Km(Syringaldazine) 1.2e+06 M^-1 s^-1, concentration(Cu2+) 8e-05 M, kcat 300 s^-1, concentration(Syringaldazine) 1e-06 to 5e-06 M
Klebsiella sp. 601: laccase (EC 1.10.3.2), B0FMT2. Source: Gene cloning, protein purification, and enzymatic properties of multicopper oxidase, from Klebsiella sp. 601 (PMID 18772935).
  - Syringaldazine + O2 => H2O + Oxidized syringaldazine; cofactor Cu2+; rate law Michaelis-Menten; recombinant; pH 7, 37 °C; Km(Syringaldazine) 2.3e-05 M, kcat/Km(Syringaldazine) 4.68e+05 M^-1 s^-1, concentration(Cu2+) 0.0002 M, kcat 11 s^-1
Klebsiella sp. 601: laccase (EC 1.10.3.2), B0FMT2. Source: Engineering Klebsiella sp. 601 multicopper oxidase enhances the catalytic efficiency towards phenolic substrates (PMID 21624144).
  - Syringaldazine + O2 => Oxidized syringaldazine + H2O; cofactor Cu2+; rate law Michaelis-Menten; recombinant; pH 6.8, 37 °C; kcat/Km(Syringaldazine) 9.3e+05 M^-1 s^-1, concentration(Cu2+) 0.0002 M, concentration(Syringaldazine) 6e-07 to 2e-05 M, Km(Syringaldazine) 1.167e-05 ± 2e-07 M, kcat 10.8 ± 0.1 s^-1
  - Syringaldazine + O2 => Oxidized syringaldazine + H2O; cofactor Cu2+
Marinomonas mediterranea: catechol oxidase (EC 1.10.3.1), ppoA (Q9KJB8). Source: Alkali and halide-resistant catalysis by the multipotent oxidase from Marinomonas mediterranea (PMID 15831249).
  - O2 + Syringaldazine => H2O + Oxidized syringaldazine; rate law Michaelis-Menten; pH 7; kcat 19.13 s^-1, Km(Syringaldazine) 1.5e-06 M, kcat/Km(Syringaldazine) 1.21e+07 M^-1 s^-1
Meiothermus ruber: laccase (EC 1.10.3.2), Mrub_0304 (D3PLX1).
  - O2 + Syringaldazine => Oxidized syringaldazine + H2O; cofactor Cu2+; rate law Michaelis-Menten; recombinant; pH 7.5, 40 °C; Km(Syringaldazine) 4.2e-06 M, kcat/Km(Syringaldazine) 4.2e+05 M^-1 s^-1, kcat 1.767 s^-1
Ochrobactrum sp.: laccase (EC 1.10.3.2), Oant_3828 (A6X5N0). Source: Structural and functional characterisation of multi-copper oxidase CueO from lignin-degrading bacterium Ochrobactrum sp. reveal its activity towards lignin model compounds and lignosulfonate (PMID 29575798).
  - Syringaldazine + O2 => Oxidized syringaldazine + H2O; cofactor Cu2+; recombinant; pH 7; kcat/Km(Syringaldazine) 1.106e+05 M^-1 s^-1, Km(Syringaldazine) 4e-06 M, concentration(Cu2+) 0.0005 M, concentration(unknown compound) 0.05 mg/ml, Vmax 8.333e-06 mol s^-1 g^-1, kcat 0.46 s^-1
Ochrobactrum sp. 531: laccase (EC 1.10.3.2), E2GIP7.
  - Syringaldazine + O2 => Oxidized syringaldazine + H2O; cofactor Cu2+; rate law Michaelis-Menten; recombinant; pH 7.5, 37 °C; concentration(Syringaldazine) 6e-06 to 2.5e-05 M, Km(Syringaldazine) 1.5e-05 ± 1e-06 M, kcat 2.4 ± 0.18 s^-1, kcat/Km(Syringaldazine) 1.6e+05 M^-1 s^-1, concentration(Cu2+) 0.0002 M
Pleurotus ostreatus: laccase (EC 1.10.3.2). Source: A novel white laccase from Pleurotus ostreatus (PMID 9395457).
  - Syringaldazine + O2 => Oxidized syringaldazine + H2O; cofactor Cu2+; pH 6, 25 °C; Km(Syringaldazine) 0.00014 ± 5e-05 M, concentration(Syringaldazine) 0 to 0.0005 M
Pleurotus ostreatus: laccase (EC 1.10.3.2), poxA1b (O60199). Source: A novel white laccase from Pleurotus ostreatus (PMID 9395457).
  - Syringaldazine + O2 => H2O + Oxidized syringaldazine; cofactor Zn2+, Iron, Cu2+; pH 6, 25 °C; concentration(Syringaldazine) 0 to 0.0005 M, kcat 466.7 ± 100 s^-1, Km(Syringaldazine) 0.00013 ± 2e-05 M, kcat/Km(Syringaldazine) 3.5e+06 M^-1 s^-1
Pleurotus ostreatus: laccase (EC 1.10.3.2), POX2 (Q12739). Source: A novel white laccase from Pleurotus ostreatus (PMID 9395457).
  - Syringaldazine + O2 => H2O + Oxidized syringaldazine; cofactor Cu2+; pH 6, 25 °C; kcat 383.3 ± 16.67 s^-1, kcat/Km(Syringaldazine) 1.833e+07 M^-1 s^-1, concentration(Syringaldazine) 0 to 0.0005 M, Km(Syringaldazine) 2e-05 ± 4e-06 M
Pseudomonas fluorescens: laccase (EC 1.10.3.2), copA (Q4KCN4). Source: Characterization of multicopper oxidase CopA from Pseudomonas putida KT2440 and Pseudomonas fluorescens Pf-5: Involvement in bacterial lignin oxidation (PMID 30347180).
  - Syringaldazine + O2 => H2O + Oxidized syringaldazine; cofactor Cu2+; recombinant; pH 7, 20 °C; Km(Syringaldazine) 5.1e-05 M, Vmax 2e-05 mol s^-1 g^-1, kcat/Km(Syringaldazine) 2.38e+04 ± 500 M^-1 s^-1, concentration(unknown compound) 0.05 mg/ml, kcat 1.22 s^-1, concentration(Cu2+) 0.0005 M
Pseudomonas putida: laccase (EC 1.10.3.2), copA-II (Q88C03). Source: Characterization of multicopper oxidase CopA from Pseudomonas putida KT2440 and Pseudomonas fluorescens Pf-5: Involvement in bacterial lignin oxidation (PMID 30347180).
  - O2 + Syringaldazine => Oxidized syringaldazine + H2O; cofactor Cu2+; recombinant; pH 7, 20 °C; concentration(unknown compound) 0.05 mg/ml, Vmax 1.833e-05 mol s^-1 g^-1, concentration(Cu2+) 0.0005 M, kcat 1.28 s^-1, kcat/Km(Syringaldazine) 4.9e+04 ± 2000 M^-1 s^-1, Km(Syringaldazine) 2.6e-05 M
Pseudomonas sp.: laccase (EC 1.10.3.2), A0A0K1P839. Source: Gene cloning, identification, and characterization of the multicopper oxidase CumA from Pseudomonas sp. 593 (PMID 27098101).
  - Syringaldazine + O2 => Oxidized syringaldazine + H2O; cofactor Cu2+; rate law Michaelis-Menten; recombinant; pH 7.5, 60 °C; concentration(Cu2+) 0.002 M, kcat/Km(Syringaldazine) 1824 M^-1 s^-1, concentration(Syringaldazine) 7.5e-06 to 2e-05 M, Km(Syringaldazine) 1.7e-05 ± 1e-06 M, kcat 0.031 ± 0.001 s^-1
Rhizobium meliloti: laccase (EC 1.10.3.2), A0A0D4CYE3. Source: Purification and characterization of laccase from Sinorhizobium meliloti and analysis of the lacc gene (PMID 27392777).
  - Syringaldazine + O2 => Oxidized syringaldazine + H2O; pH 5.5, 30 °C; Km(Syringaldazine) 1.9e-05 ± 1e-06 M, kcat 11.2 ± 0.56 s^-1, concentration(Syringaldazine) 5e-09 to 5e-06 M
Stenotrophomonas maltophilia: laccase (EC 1.10.3.2), G8XUN7. Source: A new Stenotrophomonas maltophilia strain producing laccase. Use in decolorization of synthetics dyes (PMID 18931956).
  - Syringaldazine + O2 => Oxidized syringaldazine + H2O; cofactor Cu2+; rate law Michaelis-Menten; pH 7, 40 °C; Km(Syringaldazine) 5.3e-05 M, concentration(Syringaldazine) 1e-05 to 0.0002 M, Vmax 4.833e-11 mol/s
Streptomyces coelicolor: laccase (EC 1.10.3.2), SCO6712 (Q9XAL8). Source: Secretory expression of recombinant small laccase from Streptomyces coelicolor A3(2) in Pichia pastoris (PMID 29203348).
  - O2 + Syringaldazine => Oxidized syringaldazine + H2O; recombinant; pH 8, 70 °C; kcat 25.36 s^-1, Km(Syringaldazine) 1.086e-05 M, concentration(Syringaldazine) 5e-06 to 0.0001 M
Streptomyces griseorubens: laccase (EC 1.10.3.2). Source: Expression and Characterization of a Recombinant Laccase with Alkalistable and Thermostable Properties from Streptomyces griseorubens JSD-1 (PMID 25820450).
  - O2 + Syringaldazine => H2O + Oxidized syringaldazine; cofactor Cu2+; rate law Michaelis-Menten; recombinant; pH 8, 22 °C; concentration(Syringaldazine) 0 to 0.04 M, concentration(unknown compound) 2.5e-08 M, kcat 0.05817 s^-1, kcat/Km(Syringaldazine) 4180 M^-1 s^-1
Streptomyces sp. C1: laccase (EC 1.10.3.2), G4XJK9.
  - Syringaldazine + O2 => H2O + Oxidized syringaldazine; rate law Michaelis-Menten; pH 8, 40 °C; Vmax 5.75e-05 M s^-1 g^-1, kcat/Km(Syringaldazine) 830 M^-1 s^-1, kcat 4.88 s^-1, Km(Syringaldazine) 0.00558 M
Streptomyces sviceus: laccase (EC 1.10.3.2), SSEG_02446 (B5HSR1). Source: Characterization of the alkaline laccase Ssl1 from Streptomyces sviceus with unusual properties discovered by genome mining (PMID 23285009).
  - O2 + Syringaldazine => H2O + Oxidized syringaldazine; cofactor Cu2+; rate law Michaelis-Menten; recombinant; pH 8, 22 °C; Km(Syringaldazine) 1.58e-05 M, kcat/Km(Syringaldazine) 3660 M^-1 s^-1, kcat 0.05783 s^-1, concentration(unknown compound) 2.2e-08 M, concentration(Syringaldazine) 0 to 4e-05 M
Streptomyces sviceus: laccase (EC 1.10.3.2), SSEG_02446 (B5HSR1). Source: Correlation between the T1 copper reduction potential and catalytic activity of a small laccase (PMID 31536948).
  - Syringaldazine + O2 => Oxidized syringaldazine + H2O; cofactor Cu2+; rate law Michaelis-Menten; recombinant; pH 8, 25 °C; concentration(unknown compound) 4.1e-07 ± 3e-08 M, kcat 0.3167 ± 0.04167 s^-1, Vmax 1.312e-07 ± 8.333e-09 M s^-1, Km(Syringaldazine) 3e-05 ± 2.7e-06 M, kcat/Km(Syringaldazine) 1.055e+04 M^-1 s^-1, concentration(Syringaldazine) 4e-07 to 0.0004 M
  - Syringaldazine + O2 => H2O + Oxidized syringaldazine; cofactor Cu2+
  - Syringaldazine + O2 => Oxidized syringaldazine + H2O; cofactor Cu2+
  - O2 + Syringaldazine => H2O + Oxidized syringaldazine; cofactor Cu2+
  - O2 + Syringaldazine => Oxidized syringaldazine + H2O; cofactor Cu2+
Thermobaculum terrenum: laccase (EC 1.10.3.2), Tter_0532 (D1CEU4).
  - O2 + Syringaldazine => Oxidized syringaldazine + H2O; cofactor Cu2+
Thermus thermophilus: laccase (EC 1.10.3.2), D2KMW3. Source: Expression, refolding, and characterization of a small laccase from Thermus thermophilus HJ6 (PMID 26073095).
  - Syringaldazine + O2 => H2O + Oxidized syringaldazine; cofactor Cu2+; rate law Michaelis-Menten; recombinant; pH 4.5, 75 °C; kcat/Km(Syringaldazine) 8750 M^-1 s^-1, Km(Syringaldazine) 4e-05 M, kcat 0.35 s^-1
Thermus thermophilus: laccase (EC 1.10.3.2), F6DF14. Source: Overexpression of a novel thermostable and chloride-tolerant laccase from Thermus thermophilus SG0.5JP17-16 in Pichia pastoris and its application in synthetic dye decolorization (PMID 25790466).
  - O2 + Syringaldazine => H2O + Oxidized syringaldazine; cofactor Cu2+; rate law Michaelis-Menten; recombinant; pH 6, 90 °C; kcat 1.001 ± 0.061 s^-1, concentration(Syringaldazine) 3.125e-06 to 0.0002 M, kcat/Km(Syringaldazine) 3.7e+04 ± 2700 M^-1 s^-1, Km(Syringaldazine) 2.7e-05 ± 1.5e-06 M, concentration(Cu2+) 1e-05 M
Thermus thermophilus: laccase (EC 1.10.3.2), Q4H436. Source: A hyperthermophilic laccase from Thermus thermophilus HB27 (PMID 15999224).
  - Syringaldazine + O2 => Oxidized syringaldazine + H2O; cofactor Cu2+; rate law Michaelis-Menten; recombinant; pH 5.5, 90 °C; Km(Syringaldazine) 0.00188 M, kcat 6.47 s^-1
Thermus thermophilus: laccase (EC 1.10.3.2), TT_C1370 (Q72HW2). Source: Characterization of a mildly alkalophilic and thermostable recombinant Thermus thermophilus laccase with applications in decolourization of dyes (PMID 29063287).
  - O2 + Syringaldazine => H2O + Oxidized syringaldazine; rate law Michaelis-Menten; recombinant; 40 °C; Vmax 1.083e-09 M s^-1, concentration(Syringaldazine) 5e-06 to 2.5e-05 M, Km(Syringaldazine) 1.53e-05 M, kcat 10.3 s^-1
  - O2 + Syringaldazine => H2O + Oxidized syringaldazine; rate law Michaelis-Menten; recombinant; 35 °C; concentration(Syringaldazine) 5e-06 to 2.5e-05 M, Km(Syringaldazine) 1.67e-05 M, kcat 5.33 s^-1, Vmax 5.667e-10 M s^-1
  - O2 + Syringaldazine => Oxidized syringaldazine + H2O; rate law Michaelis-Menten; recombinant; 30 °C; kcat 3.66 s^-1, Km(Syringaldazine) 2.56e-05 M, Vmax 3.833e-10 M s^-1, concentration(Syringaldazine) 5e-06 to 2.5e-05 M
Trametes sp. C30: laccase (EC 1.10.3.2), lac3 (Q6TH77). Source: Characterization of C-terminally engineered laccases (PMID 24877646).
  - Syringaldazine + O2 => H2O + Oxidized syringaldazine; cofactor Cu2+; rate law Michaelis-Menten; recombinant; pH 6, 30 °C; kcat/Km(Syringaldazine) 3.3e+07 M^-1 s^-1, Km(Syringaldazine) 1.16e-05 ± 8e-07 M, kcat 386 ± 5 s^-1
  - Syringaldazine + O2 => Oxidized syringaldazine + H2O; cofactor Cu2+; rate law Michaelis-Menten; recombinant; pH 6, 30 °C; kcat/Km(Syringaldazine) 3.1e+07 M^-1 s^-1, Km(Syringaldazine) 9.3e-06 ± 2.4e-06 M, kcat 290 ± 18 s^-1
  - O2 + Syringaldazine => Oxidized syringaldazine + H2O; cofactor Cu2+; rate law Michaelis-Menten; recombinant; pH 6, 30 °C; Km(Syringaldazine) 7.2e-06 ± 1.8e-06 M, kcat 113 ± 17 s^-1, kcat/Km(Syringaldazine) 1.6e+07 M^-1 s^-1
  - Syringaldazine + O2 => Oxidized syringaldazine + H2O; cofactor Cu2+
  - O2 + Syringaldazine => H2O + Oxidized syringaldazine; cofactor Cu2+
Trametes sp. C30: laccase (EC 1.10.3.2), lac2 (Q8NID5). Source: Characterization of a low redox potential laccase from the basidiomycete C30 (PMID 12473107).
  - O2 + Syringaldazine => Oxidized syringaldazine + H2O; cofactor Cu2+; rate law Michaelis-Menten; pH 5.7, 30 °C; Km(Syringaldazine) 6.8e-06 M, kcat 1093 s^-1, kcat/Km(Syringaldazine) 1.608e+08 M^-1 s^-1
  - Syringaldazine + O2 => H2O + Oxidized syringaldazine; inhibited by Sodium azide; cofactor Cu2+
Trametes sp. C30: laccase (EC 1.10.3.2), lac1 (Q9UVQ5). Source: Characterization of a low redox potential laccase from the basidiomycete C30 (PMID 12473107).
  - Syringaldazine + O2 => Oxidized syringaldazine + H2O; cofactor Cu2+; rate law Michaelis-Menten; pH 5, 30 °C; kcat 30 s^-1, kcat/Km(Syringaldazine) 1.667e+07 M^-1 s^-1, Km(Syringaldazine) 1.8e-06 M
  - Syringaldazine + O2 => Oxidized syringaldazine + H2O; cofactor Cu2+; rate law Michaelis-Menten; pH 5.7, 30 °C; kcat/Km(Syringaldazine) 1.117e+07 M^-1 s^-1, kcat 10 s^-1, Km(Syringaldazine) 9e-07 M
  - O2 + Syringaldazine => H2O + Oxidized syringaldazine; inhibited by Sodium azide; cofactor Cu2+
unknown prokaryotic organism: laccase (EC 1.10.3.2), A0A0H4CVT8. Source: Characterization of a Novel, Cold-Adapted, and Thermostable Laccase-Like Enzyme With High Tolerance for Organic Solvents and Salt and Potent Dye Decolorization Ability, Derived From a Marine Metagenomic Library (PMID 30568647).
  - Syringaldazine + O2 => H2O + Oxidized syringaldazine; cofactor Cu2+; rate law Michaelis-Menten; recombinant; pH 7, 60 °C; kcat 24.13 s^-1, kcat/Km(Syringaldazine) 2.9e+04 M^-1 s^-1, Km(Syringaldazine) 0.000831 M, specific enz. activity 0.000286 mol s^-1 g^-1
unknown prokaryotic organism: laccase (EC 1.10.3.2), C9E886. Source: Molecular cloning and characterization of a novel metagenome-derived multicopper oxidase with alkaline laccase activity and highly soluble expression (PMID 20358193).
  - O2 + Syringaldazine => H2O + Oxidized syringaldazine; cofactor Cu2+; rate law Michaelis-Menten; recombinant; pH 7.5, 55 °C; Km(Syringaldazine) 8e-06 M, kcat/Km(Syringaldazine) 3900 M^-1 s^-1, kcat 0.031 s^-1, concentration(Cu2+) 0.001 M
unknown prokaryotic organism: laccase (EC 1.10.3.2), C9E886. Source: Improving the decolorization for textile dyes of a metagenome-derived alkaline laccase by directed evolution (PMID 21523474).
  - O2 + Syringaldazine => H2O + Oxidized syringaldazine; cofactor Cu2+; rate law Michaelis-Menten; recombinant; 60 °C; specific enz. activity 8.5e-06 ± 3.333e-07 mol s^-1 g^-1, kcat/Km(Syringaldazine) 4000 M^-1 s^-1, kcat 0.032 ± 0.002 s^-1, Km(Syringaldazine) 8e-06 ± 5e-07 M
  - O2 + Syringaldazine => Oxidized syringaldazine + H2O; cofactor Cu2+
unknown prokaryotic organism: laccase (EC 1.10.3.2), E1ACR6. Source: Structure- based rational design to enhance the solubility and thermostability of a bacterial laccase Lac15 (PMID 25036001).
  - O2 + Syringaldazine => H2O + Oxidized syringaldazine; cofactor Cu2+; recombinant; pH 7.5, 45 °C; kcat/Km(Syringaldazine) 2.98e+05 ± 1.8e+04 M^-1 s^-1, Km(Syringaldazine) 4.53e-06 ± 2.1e-07 M, specific enz. activity 1.917e-05 ± 1.333e-06 mol s^-1 g^-1, kcat 1.35 ± 0.09 s^-1, concentration(Cu2+) 0.0001 M, concentration(Syringaldazine) 0 to 0.0001 M
  - Syringaldazine + O2 => Oxidized syringaldazine + H2O; cofactor Cu2+; recombinant; pH 7.5, 45 °C; kcat 1.39 ± 0.11 s^-1, concentration(Cu2+) 0.0001 M, concentration(Syringaldazine) 0 to 0.0001 M, Km(Syringaldazine) 3.74e-06 ± 3.7e-07 M, specific enz. activity 1.383e-05 ± 1e-06 mol s^-1 g^-1, kcat/Km(Syringaldazine) 3.72e+05 ± 2.1e+04 M^-1 s^-1
  - O2 + Syringaldazine => H2O + Oxidized syringaldazine; cofactor Cu2+
unknown prokaryotic organism: laccase (EC 1.10.3.2), E1ACR6. Source: Mechanism of salt- induced activity enhancement of a marine-derived laccase, Lac15 (PMID 28875401).
  - O2 + Syringaldazine => Oxidized syringaldazine + H2O; cofactor Cu2+; rate law Michaelis-Menten; recombinant; pH 7.5, 45 °C; concentration(Syringaldazine) 0 to 3.5e-05 M, kcat 9.39 s^-1, Km(Syringaldazine) 3.609e-05 ± 2.26e-06 M, concentration(Cu2+) 0.0001 M, Vmax 1.573e-07 ± 1.483e-08 M s^-1, kcat/Km(Syringaldazine) 2.6e+05 M^-1 s^-1
  - O2 + Syringaldazine => Oxidized syringaldazine + H2O; cofactor Cu2+; rate law Michaelis-Menten; recombinant; pH 7.5, 45 °C; kcat/Km(Syringaldazine) 2.4e+05 M^-1 s^-1, concentration(Syringaldazine) 0 to 3.5e-05 M, kcat 9.75 s^-1, Vmax 1.633e-07 ± 1.167e-08 M s^-1, Km(Syringaldazine) 4.113e-05 ± 4.35e-06 M, concentration(Cu2+) 0.0001 M, concentration(Cl-) 0.2 M
  - Syringaldazine + O2 => Oxidized syringaldazine + H2O; cofactor Cu2+; rate law Michaelis-Menten; recombinant; pH 7.5, 45 °C; concentration(Cl-) 0.5 M, kcat 7.46 s^-1, kcat/Km(Syringaldazine) 2.7e+05 M^-1 s^-1, Vmax 1.25e-07 ± 8.333e-09 M s^-1, Km(Syringaldazine) 2.78e-05 ± 2.58e-06 M, concentration(Cu2+) 0.0001 M, concentration(Syringaldazine) 0 to 3.5e-05 M
  - O2 + Syringaldazine => H2O + Oxidized syringaldazine; cofactor Cu2+; rate law Michaelis-Menten; recombinant; pH 7.5, 45 °C; concentration(Cl-) 2 M, Vmax 6.067e-08 ± 3.333e-09 M s^-1, concentration(Syringaldazine) 0 to 3.5e-05 M, Km(Syringaldazine) 1.252e-05 ± 1.42e-06 M, concentration(Cu2+) 0.0001 M, kcat 3.62 s^-1, kcat/Km(Syringaldazine) 2.9e+05 M^-1 s^-1
  - O2 + Syringaldazine => H2O + Oxidized syringaldazine; cofactor Cu2+; rate law Michaelis-Menten; recombinant; pH 7.5, 45 °C; kcat/Km(Syringaldazine) 3.1e+05 M^-1 s^-1, concentration(Cl-) 2.5 M, Km(Syringaldazine) 7.75e-06 ± 7.9e-07 M, Vmax 4.033e-08 ± 1.5e-09 M s^-1, concentration(Syringaldazine) 0 to 3.5e-05 M, kcat 2.41 s^-1, concentration(Cu2+) 0.0001 M
unknown prokaryotic organism: laccase (EC 1.10.3.2), G8IJH7. Source: A new marine bacterial laccase with chloride-enhancing, alkaline-dependent activity and dye decolorization ability (PMID 22377476).
  - Syringaldazine + O2 => H2O + Oxidized syringaldazine; cofactor Cu2+; recombinant; pH 7.5, 45 °C; concentration(Cu2+) 1e-05 M, kcat/Km(Syringaldazine) 1.26e+06 M^-1 s^-1, Km(Syringaldazine) 1.22e-05 M, kcat 15.41 s^-1
unknown prokaryotic organism: laccase (EC 1.10.3.2), pgeF (Q1EIR0). Source: Novel polyphenol oxidase mined from a metagenome expression library of bovine rumen: biochemical properties, structural analysis, and phylogenetic relationships (PMID 16740638).
  - Syringaldazine + O2 => Oxidized syringaldazine + H2O; rate law Michaelis-Menten; recombinant; pH 4.5, 40 °C; Km(Syringaldazine) 4.3e-07 M, concentration(unknown compound) 1.4e-08 M, kcat/Km(Syringaldazine) 1.543e+09 M^-1 s^-1, concentration(Syringaldazine) 0 to 0.001 M, kcat 663.5 s^-1